The p53 pathway and IGFBP3
IGFBP3 Promoter Methylation in Colorectal Cancer: Relationship with Microsatellite Instability, CpG Island Methylator Phenotype, and p53. Takako Kawasaki, et al. Neoplasia. 2007 Dec;9(12):1091-1098. PMC2134905, F2

Candidate Homo sapiens genes, from OCR of the figure and alias matching: BAX, IGFBP3, IGF1
